Organism: Actinobacillus succinogenes 130Z
Source: RegPrecise 3
Regulator type: RNA regulatory element
Size: 4 genes in 1 operons
Method: comparative genomics reconstruction; positions are relative to the first gene's start codon

Regulated operons:
Operon moaA-moaC-moaD-moaE
  Element: TTCAATTTTCGTTTA... at -143 (score 70.4)
  moaA (Asuc_1677): Molybdenum cofactor biosynthesis protein MoaA
  moaC (Asuc_1676): Molybdenum cofactor biosynthesis protein MoaC
  moaD (Asuc_1675): Molybdenum cofactor biosynthesis protein MoaD
  moaE (Asuc_1674): Molybdenum cofactor biosynthesis protein MoaE

Regulon: MOCO_RNA_motif regulon
Biological process: Molybdopterin biosynthesis; Molybdenum homeostasis
Effector: Molybdenum
Regulator family: RF01055
Regulog: MOCO_RNA_motif - Pasteurellales
